# mir-205
Type: non-coding RNA
Organism: Homo sapiens
Identifier: URS000231D59F_9606

Targets:
1. mir-205 (non-coding RNA) destabilizes ZEB1 by post transcriptional regulation. PMID 18376396
2. mir-205 (non-coding RNA) destabilizes ZEB2 by post transcriptional regulation. PMID 18376396